CCS: pathway-derived functional interactions
Reactome functional interaction network. Organism: Homo sapiens.

- CCS is functionally linked, without direction, to [same complex, shared input] SOD1.